Organism: Pseudomonas aeruginosa PAO1
Location: Cytoplasmic Membrane
General function: branched-chain amino acid transport
Specific function: branched-chain amino acid transmembrane transporter activity

Protein: branched chain amino acid transporter BraB protein (braB, PA1590)